Relations of Homo sapiens AGGF1 in Comparative Toxicogenomics Database, through Pathway Commons

AGGF1 is affected by 2-palmitoylglycerol [PMID 37199045]; 5-azacytidine [PMID 19194470]; Arsenic [PMID 25304211]; FR900359 [PMID 37730182]; Lactic Acid [PMID 30851411]; Resveratrol [PMID 23557933]; Silver [PMID 26014281]; aflatoxin B1 [PMID 27153756]; atrazine [PMID 22378314]; benzo[a]pyrene [PMID 20127859, 22228805, 22316170]; caffeine [PMID 35688186]; carbamazepine [PMID 24752500]; copper(II) sulfate [PMID 19549813]; cyclosporin A [PMID 25562108]; diclofenac [PMID 24752500]; dicrotophos [PMID 28302478]; hydroquinone [PMID 31256213]; ochratoxin A [PMID 30559759]; paracetamol [PMID 21420995]; testosterone enanthate [PMID 17440010]; valproic acid [PMID 25979313, 29154799]; vorinostat [PMID 27188386].